Organism: Helicobacter pylori J99
EC: 1.4.5.1
Specific function: Catalyzes the oxidative deamination of D-amino acids. Has broad substrate specificity; is mostly active on D-proline, and to a lesser extent, on several other D-amino acids such as D-alanine, D-phenylalanine and D-serine. Mediates electron transport from D-proline to coenzyme Q1 in vitro, and is involved in the electron transport chain from D-proline to the c-type cytochrome in vivo.
Domains: DAO (PF01266)

Pathways:
Phenylalanine metabolism (map00360)

Associated metabolites:
D-Phenylalanine

Gene Ontology:
Cellular component: plasma membrane
Molecular function: oxidoreductase activity

References:
PMID 9923682

Protein: D-amino acid dehydrogenase (gene DADA, UniProt Q9ZKQ7, HMDBP13338); also called DAD